Reaction: acetoacetyl-CoA (MNXM1103802) + (R)-3-hydroxybutanoate (MNXM1104965) = 3-hydroxybutanoyl-CoA (MNXM1364141) + acetoacetate (MNXM729595)
Mass and charge balanced.
Compounds:
- acetoacetyl-CoA (MNXM1103802; chebi:57286), C25H36N7O18P3S, charge -4, SMILES CC(=O)CC(=O)SCCNC(=O)CCNC(=O)[C@H](O)C(C)(C)COP(=O)([O-])OP(=O)([O-])OC[C@H]1O[C@@H](N2C=NC3=C2N=CN=C3N)[C@H](O)[C@@H]1OP(=O)([O-])[O-]
- (R)-3-hydroxybutanoate (MNXM1104965; chebi:10983), C4H7O3, charge -1, SMILES C[C@@H](O)CC(=O)[O-]
- 3-hydroxybutanoyl-CoA (MNXM1364141; chebi:78611), C25H38N7O18P3S, charge -4, SMILES CC(O)CC(=O)SCCNC(=O)CCNC(=O)[C@H](O)C(C)(C)COP(=O)([O-])OP(=O)([O-])OC[C@H]1O[C@@H](N2C=NC3=C2N=CN=C3N)[C@H](O)[C@@H]1OP(=O)([O-])[O-]
- acetoacetate (MNXM729595; chebi:13705), C4H5O3, charge -1, SMILES CC(=O)CC(=O)[O-]

The same reaction in each source database:
- SABIO-RK: Acetoacetyl-CoA + 3-Hydroxybutyrate = Acetoacetate + 3-Hydroxybutanoyl-CoA

Names: butyrate--acetoacetate CoA-transferase
EC numbers: 2.8.3.9 (butyrate--acetoacetate CoA-transferase)
Source identifiers: SABIO-RK 11113
MetaNetX MNXR130264
